Data on one enzyme class from the literature (BRENDA)
Reaction: squalene + diphosphate + NADP+ = presqualene diphosphate + NADPH + H+

Okada, S.; Devarenne, T.P.; Chappell, J. Molecular characterization of squalene synthase from the green microalga Botryococcus braunii, race B (2000), Arch. Biochem. Biophys., 373, 307-317.
Organisms: Botryococcus braunii, Botryococcus braunii Berkeley
Substrates and products: presqualene diphosphate + NADPH + H+ -> squalene + diphosphate + NADP+ [Botryococcus braunii, Botryococcus braunii Berkeley]
Localisation: microsome [Botryococcus braunii]
Subunits: x * 52500, calculated from amino acid sequence and estimated from SDS-PAGE [Botryococcus braunii]
Molecular weight: 52500 Da (x * 52500, calculated from amino acid sequence and estimated from SDS-PAGE) [Botryococcus braunii]
Cloning: expressed in Escherichia coli BL21(DE3) cells [Botryococcus braunii]

Okada, S.; Devarenne, T.P.; Murakami, M.; Abe, H.; Chappell, J. Characterization of botryococcene synthase enzyme activity, a squalene synthase-like activity from the green microalga Botryococcus braunii, Race B (2004), Arch. Biochem. Biophys., 422, 110-118.
Organisms: Botryococcus braunii, Botryococcus braunii Berkeley (Showa)
Substrates and products: presqualene diphosphate + NADPH + H+ -> squalene + diphosphate + NADP+ [Botryococcus braunii, Botryococcus braunii Berkeley (Showa)]
Cofactors: NADPH [Botryococcus braunii]
Metals and ions: Co2+ (required for activity) [Botryococcus braunii]; Mg2+ (required for activity) [Botryococcus braunii]; Mn2+ (required for activity) [Botryococcus braunii]
Activators (+): Tween 80 (increasing concentrations of Tween 80 up to 2% enhance enzyme activity approximately 2.5fold) [Botryococcus braunii]
Inhibitors (-): squalestatin [Botryococcus braunii]
Ki: 0.000001 mM for squalestatin (at pH 7.3 and 37°C) [Botryococcus braunii]
Localisation: membrane [Botryococcus braunii]
pH optimum: 7.3 (in MOPS buffer) [Botryococcus braunii]
Temperature optimum: 37 °C [Botryococcus braunii]

Niehaus, T.D.; Kinison, S.; Okada, S.; Yeo, Y.S.; Bell, S.A.; Cui, P.; Devarenne, T.P.; Chappell, J. Functional identification of triterpene methyltransferases from Botryococcus braunii race B (2012), J. Biol. Chem., 287, 8163-8173.
Organisms: Botryococcus braunii, Botryococcus braunii race B
Substrates and products: SSL-2 cannot efficiently use farnesyl diphosphate as a substrate [Botryococcus braunii, Botryococcus braunii race B]; presqualene diphosphate + NADPH + H+ => squalene + diphosphate + NADP+ [Botryococcus braunii, Botryococcus braunii race B]

Niehaus, T.D.; Okada, S.; Devarenne, T.P.; Watt, D.S.; Sviripa, V.; Chappell, J. Identification of unique mechanisms for triterpene biosynthesis in Botryococcus braunii (2011), Proc. Natl. Acad. Sci. USA, 108, 12260-12265.
Organisms: Botryococcus braunii
Substrates and products: SSL-2 shows a low capacity for squalene biosynthesis when incubated with farnesyl diphosphate as substrate; presqualene diphosphate + NADPH + H+ -> squalene + diphosphate + NADP+
Function: metabolism (SSL-2 catalyzes the NADPH-dependent biosynthesis of approximately 90% bisfarnesyl ether and 10% squalene)

Bell, S.A.; Niehaus, T.D.; Nybo, S.E.; Chappell, J. Structure-function mapping of key determinants for hydrocarbon biosynthesis by squalene and squalene synthase-like enzymes from the green alga Botryococcus braunii race B (2014), Biochemistry, 53, 7570-7581 .
Organisms: Botryococcus braunii
Natural substrates and products: squalene and botryococcene are branched-chain, triterpene compounds that arise from the head-tohead condensation of two molecules of farnesyl diphosphate to yield 1'-1 and 1'-3 linkages, respectively. Different enzymes are responsible for botryococcene and squalene biosynthesis in the green alga Botryococcus braunii race B. The specificity for the 1'-1 and 1'-3 linkages is controlled by residues in the active sites that can mediate catalytic specificity. Identification of several amino acid positions contributing to the rearrangement of the cyclopropyl intermediate to squalene, The same positions do not appear to be sufficient to account for the cyclopropyl rearrangement to give botryococcene, oerview; presqualene diphosphate + NADPH + H+ <=> squalene + diphosphate + NADP+
Substrates and products: analysis of substrate specificity, overview
Cofactors: NADP+; NADPH
Metals and ions: Mg2+ (required)
Function: proposed catalytic cascades for the enzyme-mediated biosynthesis of squalene and botryococcene, and molecular modeling of Botryococcus braunii botryococcene and squalene synthase enzymes, overview. Substrate docking and molecular modeling; physiological function (squalene and botryococcene are branched-chain, triterpene compounds that arise from the head-tohead condensation of two molecules of farnesyl diphosphate to yield 1'-1 and 1'-3 linkages, respectively)
Localisation: membrane (bound)
Variants: Y168A (site-directed mutagenesis, mutant substrate specificity and activity compared to the wild-type); Y168F (site-directed mutagenesis, mutant substrate specificity and activity compared to the wild-type)
pH optimum: 7.3 (assay at)
Temperature optimum: 37 °C (assay at)
Cloning: gene SSL-2, sequence comparisons, recombinant expression of C-terminally truncated wild-type and mutant enzymes enzymes, lacking 87 amino acids, in Escherichia coli strain BL21(DE3)

Enzyme: EC 1.3.1.96: Botryococcus squalene synthase.
Class: Oxidoreductases > Acting on the CH-CH group of donors > With NAD+ or NADP+ as acceptor
Synonyms: squalene synthase, squalene synthase-like 2, SSL-2
BRENDA pathways: cholesterol biosynthesis
KEGG pathways: Biosynthesis of secondary metabolites; Sesquiterpenoid and triterpenoid biosynthesis; Steroid biosynthesis
MetaCyc pathways: botryococcenes and methylated squalene biosynthesis; epoxysqualene biosynthesis
Okada 2000, Protein: race B [Botryococcus braunii, Botryococcus braunii Berkeley]
Okada 2000, Names used: squalene synthase [Botryococcus braunii]
Okada 2004, Protein: race B [Botryococcus braunii, Botryococcus braunii Berkeley (Showa)]
Okada 2004, Names used: squalene synthase [Botryococcus braunii]
Niehaus 2012, Protein: race B [Botryococcus braunii]
Niehaus 2012, Names used: squalene synthase-like 2 [Botryococcus braunii]; SSL-2 [Botryococcus braunii]
Niehaus 2011, Protein: SSL-2 (G0Y287)
Niehaus 2011, Names used: squalene synthase-like 2; SSL-2
Bell 2014, Protein: SSL-2 (G0Y287) (race B)
Bell 2014, Names used: SSL-2